Curated chemical-gene interactions, Comparative Toxicogenomics Database
Organism: Homo sapiens

The compound results in decreased activity of protein:
- ACHE (PMID 26210933)

Interactions in context:
- the compound inhibits the reaction [cyclohexyl methylphosphonofluoridate results in decreased activity of ACHE protein] (PMID 26210933)
- the compound inhibits the reaction [Paraoxon results in decreased activity of ACHE protein] (PMID 26210933)
- the compound inhibits the reaction [tabun results in decreased activity of ACHE protein] (PMID 26210933)
- the compound inhibits the reaction [tabun results in decreased activity of BCHE protein] (PMID 20206154)

Compound: K117 compound (MeSH C530923)
